7-carboxy-4-methyl-5-oxoheptanoyl-CoA (cpd32282) in ModelSEED biochemistry

formula C30H43N7O20P3S, charge -5, mass 946.686; SMILES CC(CCC(=O)SCCNC(=O)CCNC(=O)[C@H](O)C(C)(C)COP(=O)([O-])OP(=O)([O-])OC[C@H]1O[C@@H](n2cnc3c(N)ncnc32)[C@H](O)[C@@H]1OP(=O)([O-])[O-])C(=O)CCC(=O)[O-]; InChIKey OAGAGDFENNYUCN-VGNFRWPCSA-I

Synonyms: 4-methyl-5-oxo-octanedioyl-CoA; MOODA-CoA; MOODA-CoA(5-)

MetaCyc CPD-21416; ChEBI 167103

Consumed in:
- Acetyl-CoA + 7-carboxy-4-methyl-5-oxoheptanoyl-CoA <=> CoA + 9-carboxy-6-methyl-3,7-dioxononanoyl-CoA (rxn45558)
- ETF-Oxidized + 7-carboxy-4-methyl-5-oxoheptanoyl-CoA <=> ETF-Reduced + (2E)-7-carboxy-4-methyl-5-oxohept-2-enoyl-CoA (rxn47332)